Diglycerides
Rattus norvegicus, Comparative Toxicogenomics Database, MeSH D004075

Diglycerides results in increased activity of protein:
- Trpv1 (PMID 18826653)

Interactions in context:
- [pirinixic acid binds to and results in increased activity of PPARA protein] inhibits the reaction [Dietary Fats results in increased abundance of Diglycerides] (PMID 19403437)
- [pirinixic acid results in increased activity of PPARA protein] which results in increased abundance of Diglycerides (PMID 19439812)
- [Pioglitazone binds to and results in increased activity of PPARG protein] promotes the reaction [Dietary Fats results in increased abundance of Diglycerides] (PMID 19403437)
- [Pioglitazone results in increased activity of PPARG protein] which results in increased abundance of Diglycerides (PMID 19439812)
- TRPV1 mRNA affects the activity of Diglycerides (PMID 18826653)

Effects on cell and tissue processes:
- [Cantharidin affects glycerophospholipid metabolic process] which results in increased abundance of Diglycerides, in Liver (PMID 39551422)
- [Tobacco Smoke Pollution affects lipid homeostasis] which results in decreased abundance of Diglycerides, in Serum (PMID 29545142)
- [1,2-bis(2,4,6-tribromophenoxy)ethane affects lipid metabolic process] which affects the abundance of Diglycerides, in Serum (PMID 38969211)
- [bis(2-ethylhexyl) 2,3,4,5-tetrabromophthalate affects lipid metabolic process] which affects the abundance of Diglycerides, in Serum (PMID 38969211)
- [bisphenol A affects lipid metabolic process] which results in increased abundance of Diglycerides, in Liver (PMID 36597173)
- cyanidin-3-O-beta-glucopyranoside inhibits the reaction [[bisphenol A affects lipid metabolic process] which results in increased abundance of Diglycerides], in Liver (PMID 36597173)
- [daidzein affects lipid metabolic process] which results in increased abundance of Diglycerides, in Plasma (PMID 39954026)
- [Genistein affects lipid metabolic process] which results in increased abundance of Diglycerides, in Plasma (PMID 39954026)
- [Aflatoxin B1 results in increased regulation of lipid metabolic process] which results in increased abundance of Diglycerides, in Intestines, Feces (PMID 34358323)
